# CYBA (cytochrome b-245 alpha chain)

Organism: Homo sapiens
Source: PhosphoSitePlus regulatory sites

Modified sites with a known effect (1):
- T147 phosphorylation: ERPQIGGtIKQPPSN | domain Cytochrom_B558a | function: molecular association, regulation; enzymatic activity, induced | protein binding: p47phox (induced) | PMID 19948736

Protein type: EC 1.-.-.-; Membrane protein, integral; Oxidoreductase
UniProt: P13498
